NOL7: innate immunity interactions
Curated in InnateDB. Organism: Homo sapiens.

- APP interacts with NOL7 (physical association). protein array, PMID 21832049
- RNF2 interacts with NOL7 (physical association). coimmunoprecipitation, epithelial cell, prostate gland, PMID 24457600; affinity chromatography technology, PMID 24457600